MNXR171401: gamma-L-glutamyl-L-propargylglycine,2-oxoglutarate:oxygen oxidoreductase

Reaction: 2-oxoglutarate (MNXM1368744) + O2 (MNXM735438) + L-gamma-glutamyl-L-propargylglycine (MNXM747064) = CO2 (MNXM13) + succinate (MNXM25) + L-gamma-glutamyl-(3R)-L-beta-ethynylserine (MNXM747065)
Mass and charge balanced.
EC numbers: 1.14.11.-

The same reaction in each source database:
- KEGG R12411 (gamma-L-glutamyl-L-propargylglycine,2-oxoglutarate:oxygen oxidoreductase): gamma-L-Glutamyl-L-propargylglycine + 2-Oxoglutarate + Oxygen <=> L-gamma-Glutamyl-(3R)-L-beta-ethynylserine + Succinate + CO2
- Rhea 59900: L-gamma-glutamyl-L-propargylglycine + 2-oxoglutarate + O2 = L-gamma-glutamyl-(3R)-L-beta-ethynylserine + succinate + CO2
